Organism: Homo sapiens
Category: Drug Action

Compounds and other labels in the diagram:
Valaciclovir

Pathway: Valaciclovir Drug Metabolism Action Pathway (PW144694)